Pathway: chorismate biosynthesis
Organism: Haemophilus ducreyi (strain 35000HP / ATCC 700724)

Class: Metabolic intermediate biosynthesis

Sub-pathway: chorismate from D-erythrose 4-phosphate and phosphoenolpyruvate
Step 2 of 7: 3-dehydroquinate synthase, gene aroB (HD_0422), UniProt Q7VNR5, EC 4.2.3.4
  7-phospho-2-dehydro-3-deoxy-D-arabino-heptonate = 3-dehydroquinate + phosphate [RHEA:21968]
  Cofactors: NAD(+), Co(2+), Zn(2+)
  Location: Cytoplasm
  Evidence for the pathway: by sequence model
Step 3 of 7: 3-dehydroquinate dehydratase, gene aroQ (HD_0632), UniProt Q7VNC2, EC 4.2.1.10
  3-dehydroquinate = 3-dehydroshikimate + H2O [RHEA:21096]
  Function: Catalyzes a trans-dehydration via an enolate intermediate.
  Evidence for the pathway: by sequence model
Step 4 of 7: Shikimate dehydrogenase (NADP(+)), gene aroE (HD_0415), UniProt Q7VNS2, EC 1.1.1.25
  shikimate + NADP(+) = 3-dehydroshikimate + NADPH + H(+) [RHEA:17737]
  Function: Involved in the biosynthesis of the chorismate, which leads to the biosynthesis of aromatic amino acids. Catalyzes the reversible NADPH linked reduction of 3-dehydroshikimate (DHSA) to yield shikimate (SA).
  Evidence for the pathway: by sequence model
Step 5 of 7: Shikimate kinase, gene aroK (HD_0423), UniProt Q7VNR4, EC 2.7.1.71
  shikimate + ATP = 3-phosphoshikimate + ADP + H(+) [RHEA:13121]
  Cofactors: Mg(2+)
  Location: Cytoplasm
  Evidence for the pathway: by sequence model
Step 6 of 7: 3-phosphoshikimate 1-carboxyvinyltransferase, gene aroA (HD_1383), UniProt Q7VLN9, EC 2.5.1.19
  3-phosphoshikimate + phosphoenolpyruvate => 5-O-(1-carboxyvinyl)-3-phosphoshikimate + phosphate [RHEA:21256]
  Location: Cytoplasm
  Function: Catalyzes the transfer of the enolpyruvyl moiety of phosphoenolpyruvate (PEP) to the 5-hydroxyl of shikimate-3-phosphate (S3P) to produce enolpyruvyl shikimate-3-phosphate and inorganic phosphate.
  Evidence for the pathway: by sequence model
Step 7 of 7: Chorismate synthase, gene aroC (HD_1274), UniProt Q7VLX2, EC 4.2.3.5
  5-O-(1-carboxyvinyl)-3-phosphoshikimate = chorismate + phosphate [RHEA:21020]
  Cofactors: FMNH2
  Evidence for the pathway: by sequence model
